MNXR204147: reaction in the MetaNetX namespace

Reaction: ADPmannose + H2O = D-Mannose 1-phosphate + 2 H(+) + AMP
Mass and charge balanced.

The same reaction in each source database:
- VMH ADPMAN: Water + ADPmannose => 2 h + AMP + D-Mannose 1-phosphate
